ferrichrome A biosynthesis (MetaCyc pathway; reactions matched in BKMS-react)

1. acetyl-CoA + H2O + acetoacetyl-CoA = (S)-3-hydroxy-3-methylglutaryl-CoA + CoA
   enzyme: hydroxymethylglutaryl-CoA synthase (EC 2.3.3.10) [Homo sapiens HMGCS1, HMGCS2; Mus musculus Hmgcs1, Hmgcs2; Saccharomyces cerevisiae S288C ERG13; Arabidopsis thaliana HMGS]
   note: possibly two-step reaction (acetoacetyl-CoA-lyase, thioester-hydrolysing); natural substrates
   ids: KEGG R01978; MetaCyc HYDROXYMETHYLGLUTARYL-COA-SYNTHASE-RXN; SABIO-RK 2021; BRENDA BR44119
2. L-ornithine + NADPH + H+ + O2 = N5-hydroxy-L-ornithine + NADP+ + H2O
   enzyme: L-ornithine N5-monooxygenase (NADPH) (EC 1.14.13.195); L-ornithine N5-monooxygenase [NAD(P)H] (EC 1.14.13.196)
   note: natural substrates
   ids: MetaCyc RXN-11128,RXN-13783; BRENDA BR49228
3. 3-methylglutaconyl-CoA + N5-hydroxy-L-ornithine = methylglutaconyl hydroxy ornithine + coenzyme A
   enzyme:  (EC 3.5.1)
   note: natural substrates
   ids: MetaCyc RXN-15950
4. methylglutaconyl hydroxy ornithine + ATP + glycine + L-serine + Fe3+ = ferrichrome A + AMP + diphosphate + H2O + H+
   enzyme:  (EC 6.3.2)
   note: natural substrates
   ids: MetaCyc RXN-15951
5. (S)-3-hydroxy-3-methylglutaryl-CoA = trans-3-methylglutaconyl-CoA + H2O
   enzyme: methylglutaconyl-CoA hydratase (EC 4.2.1.18) [Homo sapiens AUH; Mus musculus Auh]
   note: natural substrates
   ids: KEGG R02085; MetaCyc METHYLGLUTACONYL-COA-HYDRATASE-RXN; SABIO-RK 2095; BRENDA BR3388
Gene names in square brackets are Swiss-Prot proteins with that EC number.